Transport  Outer Membrane in Escherichia coli
Subsystem of Feist2007_EcMetabol_flux1 (BioModels MODEL3023609334), a genome-scale metabolic model of Escherichia coli. It holds 39 reactions and 25 genes.

1. 1 4 alpha D glucan transport via diffusion extracellular to periplasm irreversible, EC 2.4.1.161
   1 4 alpha D glucan [extra_organism] -> 1 4 alpha D glucan [periplasm]
   Genes: lamB

2. N acetylneuraminate transport via diffusion extracellular to periplasm
   N Acetylneuraminate [extra_organism] <-> N Acetylneuraminate [periplasm]
   Genes: nanC or ompF or ompC

3. adenosine transport via diffusion extracellular to periplasm
   Adenosine [extra_organism] <-> Adenosine [periplasm]
   Genes: tsx

4. Adenosylcobalimin transport via ton system extermal
   Adenosylcobalamin [extra_organism] + H [periplasm] -> H [cytosol] + Adenosylcobalamin [periplasm]
   Genes: btuB and (tonB and exbD and exbB)

5. aerobactin secretion to extracellular
   aerobactin minus Fe3 [periplasm] + H [periplasm] -> H [cytosol] + aerobactin minus Fe3 [extra_organism]

6. aerobactin transport via ton system extracellular
   Aerobactin [extra_organism] + H [periplasm] -> H [cytosol] + Aerobactin [periplasm]

7. Cobinamide transport via ton system extermal
   Cobinamide [extra_organism] + H [periplasm] -> H [cytosol] + Cobinamide [periplasm]
   Genes: btuB and (tonB and exbD and exbB)

8. Cob 1 alamin transport via ton system extermal
   Cob I alamin [extra_organism] + H [periplasm] -> H [cytosol] + Cob I alamin [periplasm]
   Genes: btuB and (tonB and exbD and exbB)

9. Coprogen transport via ton system extracellular
   coprogen [extra_organism] + H [periplasm] -> H [cytosol] + coprogen [periplasm]
   Genes: fhuE and (tonB and exbD and exbB)

10. copper transport out via proton antiport
   Cu [cytosol] + H [extra_organism] -> H [cytosol] + Cu [extra_organism]
   Genes: cusC and cusF and cusB and cusA

11. deoxyadenosine transport via diffusion extracellular to periplasm
   Deoxyadenosine [extra_organism] <-> Deoxyadenosine [periplasm]
   Genes: tsx

12. deoxycytidine transport via diffusion extracellular to periplasm
   Deoxycytidine [extra_organism] <-> Deoxycytidine [periplasm]
   Genes: tsx

13. Fatty acid dodecanoate transport via facilitated irreversible diffusion extracellular to periplasm
   Dodecanoate n C120 [extra_organism] -> Dodecanoate n C120 [periplasm]
   Genes: fadL

14. deoxyuridine transport via diffusion extracellular to periplasm
   Deoxyuridine [extra_organism] <-> Deoxyuridine [periplasm]
   Genes: tsx

15. ferric dicitrate transport via ton system extracellular
   Fe III dicitrate [extra_organism] + H [periplasm] -> H [cytosol] + Fe III dicitrate [periplasm]
   Genes: fecA and (tonB and exbD and exbB)

16. ferric 2 3 dihydroxybenzoylserine transport via ton system extracellular
   ferric 2 3 dihydroxybenzoylserine [extra_organism] + H [periplasm] -> H [cytosol] + ferric 2 3 dihydroxybenzoylserine [periplasm]
   Genes: (fiu and (tonB and exbD and exbB)) or (cirA and (tonB and exbD and exbB))

17. Fe III hydroxamine transport via ton system extracellular
   Fe III hydroxamate [extra_organism] + H [periplasm] -> H [cytosol] + Fe III hydroxamate [periplasm]
   Genes: fhuA and (tonB and exbD and exbB)

18. ferrichrome transport via ton system extracellular
   Ferrichrome [extra_organism] + H [periplasm] -> H [cytosol] + Ferrichrome [periplasm]
   Genes: fhuA and (tonB and exbD and exbB)

19. Fe enterobactin transport via ton system extracellular
   Fe enterobactin [extra_organism] + H [periplasm] -> H [cytosol] + Fe enterobactin [periplasm]
   Genes: fepA and (tonB and exbD and exbB)

20. ferroxamine transport via ton system extracellular
   ferroxamine [extra_organism] + H [periplasm] -> H [cytosol] + ferroxamine [periplasm]
   Genes: fhuA and (tonB and exbD and exbB)

21. D glucoseMaltotriose transport via diffusion extracellular to periplasm irreversible
   D Glucose [extra_organism] -> D Glucose [periplasm]
   Genes: lamB

22. Guanine transport via diffusion extracellular to periplasm
   Guanine [extra_organism] <-> Guanine [periplasm]
   Genes: tsx

23. H2O transport via diffusion extracellular to periplasm
   H2O [extra_organism] <-> H2O [periplasm]
   Genes: ompN or ompF or ompC or phoE or spontaneous or ompL or ompG or ompA

24. Hexadecanoate transport via facilitated irreversible diffusion extracellular to periplasm
   Hexadecanoate n C160 [extra_organism] -> Hexadecanoate n C160 [periplasm]
   Genes: fadL

25. Hexadecenoate transport via facilitated irreversible diffusion extracellular to periplasm
   Hexadecenoate n C161 [extra_organism] -> Hexadecenoate n C161 [periplasm]
   Genes: fadL

26. inosine transport via diffusion extracellular to periplasm
   Inosine [extra_organism] <-> Inosine [periplasm]
   Genes: tsx

27. KDO 2 lipid IV A transport via vector periplasm to extracellular
   KDO 2 lipid IV A [periplasm] -> KDO 2 lipid IV A [extra_organism]

28. maltohexaose transport via diffusion extracellular to periplasm irreversible
   Maltohexaose [extra_organism] -> Maltohexaose [periplasm]
   Genes: lamB

29. maltopentaoseMaltotriose transport via diffusion extracellular to periplasm irreversible
   Maltopentaose [extra_organism] -> Maltopentaose [periplasm]
   Genes: lamB

30. Maltotriose transport via diffusion extracellular to periplasm irreversible
   Maltotriose [extra_organism] -> Maltotriose [periplasm]
   Genes: lamB

31. maltotetraoseMaltotriose transport via diffusion extracellular to periplasm irreversible
   Maltotetraose [extra_organism] -> Maltotetraose [periplasm]
   Genes: lamB

32. maltoseMaltotriose transport via diffusion extracellular to periplasm irreversible
   Maltose [extra_organism] -> Maltose [periplasm]
   Genes: lamB

33. myo inositol phosphate transport via diffusion extracellular to periplasm
   myo Inositol hexakisphosphate [extra_organism] -> myo Inositol hexakisphosphate [periplasm]

34. Octadecanoate transport via facilitated irreversible diffusion extracellular to periplasm
   octadecanoate n C180 [extra_organism] -> octadecanoate n C180 [periplasm]
   Genes: fadL

35. Octadecenoate n C181 transport via facilitated irreversible diffusion extracellular to periplasm
   octadecenoate n C181 [extra_organism] -> octadecenoate n C181 [periplasm]
   Genes: fadL

36. protoheme transport irreversible out via diffusion periplasm to extracellular
   Protoheme [periplasm] -> Protoheme [extra_organism]

37. Tetradecanoate transport via facilitated irreversible diffusion extracellular to periplasm
   tetradecanoate n C140 [extra_organism] -> tetradecanoate n C140 [periplasm]
   Genes: fadL

38. Tetradecenoate transport via facilitated irreversible diffusion extracellular to periplasm
   tetradecenoate n C141 [extra_organism] -> tetradecenoate n C141 [periplasm]
   Genes: fadL

39. uridine transport via diffusion extracellular to periplasm
   Uridine [extra_organism] <-> Uridine [periplasm]
   Genes: tsx